Pathway: lipoprotein biosynthesis (signal peptide cleavage)
Organism: Paraburkholderia phytofirmans (strain DSM 17436 / LMG 22146 / PsJN) (Burkholderia phytofirmans)

Class: Protein modification

Member: Lipoprotein signal peptidase, gene lspA (Bphyt_3160), UniProt B2T6I8, EC 3.4.23.36
  Release of signal peptides from bacterial membrane prolipoproteins. Hydrolyzes -Xaa-Yaa-Zaa-|-(S,diacylglyceryl)Cys-, in which Xaa is hydrophobic (preferably Leu), and Yaa (Ala or Ser) and Zaa (Gly or Ala) have small, neutral side chains.
  Location: Cell inner membrane; Multi-pass membrane protein
  Function: This protein specifically catalyzes the removal of signal peptides from prolipoproteins.
  Evidence for the pathway: by sequence model
